# leiomyosarcoma
Organism: Homo sapiens
Source: DisGeNet, disease

Members (5):
CSF3, DMD, HMGA1, PTGS2, USP18